Caption: The pathogenic cascade linking COPD to CI. The typical features of COPD are lung inflammation, airflow limitation and hypersecretion of mucus, which leads to chronic intermittent hypoxia and the synergistic effect of inflammatory factors. Chronic hypoxia-induced inflammation and oxidative stress lead to disrupted BBB. COPD raises the risk of depression/anxiety, cardiovascular diseases and diabetes, which are independent risks of CI. The inflammatory factors induce the generation of ROS and adhesion molecules, and they mediate the destruction of the BBB. The inflammatory factors can penetrate the BBB directly, the selective transporters on BBB help to transfer the peripheral inflammatory messages to neuroimmune cells, and the inflammatory factors can influence the vagus nerve afferent pathway, directly amplifying the neuroinflammatory response. Abbreviations: BBB: blood-brain barrier, ROS: reactive oxygen species, ACC: anterior cingulate cortex, PFC: prefrontal cortex, CI: cognitive impairment
Paper: Aberrant brain functional network in COPD patients with cognitive impairment: clinical manifestations, mechanisms and therapeutic strategies. Jia-kai He, et al. J Neuroinflammation. 2026;23(NA). PMC12836923, F1
Pathway figure: Pathogenic cascade linking COPD to CI
